4-Hydroxy-benzylalcohol (cpd15378) in ModelSEED biochemistry

formula C7H8O2, charge 0, mass 124.0; SMILES OCc1ccc(O)cc1; InChIKey BVJSUAQZOZWCKN-UHFFFAOYSA-N

Synonyms: 4-(hydroxymethyl)phenol; 4-Hydroxy-benzyl alcohol; 4-Hydroxybenzyl alcohol; 4-hydroxybenzyl alcohol; p-hydroxybenzyl alcohol; p-Hydroxybenzyl alcohol; p-Methylolphenol; p-methylolphenol

KEGG C17467; MetaCyc 4-HYDROXY-BENZYL-ALCOHOL; ChEBI 67410; BiGG 4hba

Formed in:
- ATP + L-Tyrosine + L-Cysteine + 1-deoxy-D-xylulose5-phosphate => H2O + CO2 + PPi + AMP + L-Alanine + H+ + 4-Methyl-5--2-phosphoethyl-thiazole + 4-Hydroxy-benzylalcohol (rxn09310)
- L-Tyrosine + L-Cysteine + 1-Deoxy-D-xylulose => H2O + CO2 + NH3 + Pyruvate + 2 H+ + 4-Methyl-5--2-hydroxyethyl-thiazole + 4-Hydroxy-benzylalcohol (rxn10816)
- H2O + 4-hydroxybenzylacetate <=> Acetate + H+ + 4-Hydroxy-benzylalcohol (rxn12238)
- 4-Hydroxy-benzylalcohol [outside] <=> 4-Hydroxy-benzylalcohol [inside] (rxn12376)
- H2O + p-Cresol + 2 Oxidized-Azurins <=> 2 H+ + 4-Hydroxy-benzylalcohol + 2 Reduced-Azurins (rxn45856)
- H2O + p-Cresol + 2 Oxidized azurin <=> 2 H+ + 2 Reduced azurin + 4-Hydroxy-benzylalcohol (rxn54192)
- H+ + 4-Hydroxymandelate => CO2 + 4-Hydroxy-benzylalcohol (rxn55285)
Consumed in:
- NAD + 4-Hydroxy-benzylalcohol <=> NADH + H+ + p-Hydroxybenzaldehyde (rxn12239)
- 4-Hydroxy-benzylalcohol => (nothing) (rxn30282)
- H+ + Thiocyanate + 4-Hydroxy-benzylalcohol => H2O + 4-hydroxybenzyl isothiocyanate (rxn41312)
- 4-Hydroxy-benzylalcohol + 2 Oxidized-Azurins <=> 2 H+ + p-Hydroxybenzaldehyde + 2 Reduced-Azurins (rxn47429)